# Odorant family 4
Organism: Homo sapiens
Source: GPCRdb, subfamily

Members (55):
1. OR4A15, OR4A16, OR4A47, OR4A5, OR4A8, OR4B1, OR4C11, OR4C12, OR4C13, OR4C15, OR4C16, OR4C3, OR4C45, OR4C46, OR4C5, OR4C6, OR4D1, OR4D10, OR4D11, OR4D2, OR4D5, OR4D6, OR4D9, OR4E1, OR4E2, OR4F15, OR4F17, OR4F21, OR4F3, OR4F4, OR4F5, OR4F6, OR4K1, OR4K13, OR4K14, OR4K15, OR4K17, OR4K2, OR4K3, OR4K5, OR4L1, OR4M1, OR4M2, OR4M2B, OR4N2, OR4N4, OR4N4C, OR4N5, OR4P4, OR4Q2
2. OR4Q3, OR4S1, OR4S2, OR4X1, OR4X2